Network: Notch ligand ubiquitylation
KEGG network element N01479, Homo sapiens
Type: Reference

[Definition]
(MIB,NEUR) -> (DLL,JAG)

[Steps]
(1) (MIB,NEUR) (((MIB1, MIB2), (NEURL1, NEURL1B))) activates (DLL,JAG) (DLL1, DLL3, DLL4, JAG1, JAG2).

[Genes]
- MIB1; MIB E3 ubiquitin protein ligase 1 (GeneID 57534)
- MIB2; MIB E3 ubiquitin protein ligase 2 (GeneID 142678)
- NEURL1; neuralized E3 ubiquitin protein ligase 1 (GeneID 9148)
- NEURL1B; neuralized E3 ubiquitin protein ligase 1B (GeneID 54492)
- DLL1; delta like canonical Notch ligand 1 (GeneID 28514)
- DLL3; delta like canonical Notch ligand 3 (GeneID 10683)
- DLL4; delta like canonical Notch ligand 4 (GeneID 54567)
- JAG1; jagged canonical Notch ligand 1 (GeneID 182)
- JAG2; jagged canonical Notch ligand 2 (GeneID 3714)

[Network maps]
- NOTCH signaling (nt06511)

[References]
- Dutta D et al. Regulation of Notch signaling by E3 ubiquitin ligases. FEBS J 289:937-954 (2022) doi:10.1111/febs.15792
- Weinmaster G and Fischer JA. Notch ligand ubiquitylation: what is it good for? Dev Cell 21:134-44 (2011) doi:10.1016/j.devcel.2011.06.006
